A pathway curated in 13 organisms.

Members:
- Hydrogenase maturation factor HypC, 11 proteins
- Carbamoyl dehydratase HypE (EC 4.2.1.-), 6 proteins: C-terminal S-carboxamide-L-cysteinyl-[HypE protein] + ATP = C-terminal S-cyanate-L-cysteinyl-[HypE protein] + ADP + phosphate + H(+)
- Carbamoyltransferase HypF (EC 6.2.-.-), 6 proteins: C-terminal L-cysteinyl-[HypE protein] + carbamoyl phosphate + ATP + H2O = C-terminal S-carboxamide-L-cysteinyl-[HypE protein] + AMP + phosphate + diphosphate + H(+)
- Hydrogenase maturation factor HypD, 5 proteins
- Hydrogenase maturation factor HybG, 4 proteins
- Carbamoyltransferase HypF2 (EC 6.2.-.-), 1 protein: C-terminal L-cysteinyl-[HypE protein] + carbamoyl phosphate + ATP + H2O = C-terminal S-carboxamide-L-cysteinyl-[HypE protein] + AMP + phosphate + diphosphate + H(+)
- Hydrogenase maturation factor HypD1, 1 protein
- Hydrogenase maturation factor HypD2, 1 protein
- Probable carbamoyltransferase HypF (EC 6.2.-.-), 1 protein: C-terminal L-cysteinyl-[HypE protein] + carbamoyl phosphate + ATP + H2O = C-terminal S-carboxamide-L-cysteinyl-[HypE protein] + AMP + phosphate + diphosphate + H(+)

Pathway: [NiFe] hydrogenase maturation (protein modification).
